Compound: Ferrous lactate
KEGG compound C17382

Properties
- Formula: C6H10FeO6
- Exact mass: 233.9827
- Mol weight: 233.98

Classification
- Risk category of Japanese OTC drugs > Second-class OTC drugs > Inorganic and organic chemicals > Ferrous lactate

Cross-references
- CAS: 5905-52-2
- PubChem: 96023735
- ChEBI: 81048
- J-GLOBAL: J3.081C
